Ezetimibe
Sus scrofa, Comparative Toxicogenomics Database, MeSH D000069438

Ezetimibe results in increased expression of mRNA:
- HMGCR, LDLR, NPC1L1, SREBF2 (PMID 17130282)

Interactions in context:
- Simvastatin promotes the reaction [Ezetimibe results in increased expression of HMGCR mRNA] (PMID 17130282)
- Simvastatin promotes the reaction [Ezetimibe results in increased expression of LDLR mRNA] (PMID 17130282)
- Simvastatin promotes the reaction [Ezetimibe results in increased expression of NPC1L1 mRNA] (PMID 17130282)
- [Ezetimibe co-treated with Simvastatin] results in increased expression of SREBF1 mRNA (PMID 17130282)
- Simvastatin promotes the reaction [Ezetimibe results in increased expression of SREBF2 mRNA] (PMID 17130282)
